Organisms with evidence: Sphingomonas sp. SYK6
Source: MetaCyc
The source copy stores no step order; order and directions below are inferred from shared metabolites.

Steps:
1. 5,5'-dehydrodivanillate + oxygen + NADH + H+ => 2,2',3-trihydroxy-3'-methoxy-5,5'-dicarboxybiphenyl + formaldehyde + H2O + NAD+ (EC 1.14.13.-)
   enzyme: 5,5'-dehydrodivanillate O-demethylase [Sphingomonas sp. SYK6], encoded by ligX (SLG_07770)
2. 2,2',3-trihydroxy-3'-methoxy-5,5'-dicarboxybiphenyl + oxygen => H+ + OH-DDVA meta-cleavage product
   enzyme: 2,2',3-trihydroxy-3'-methoxy-5,5'-dicarboxybiphenyl dioxygenase [Sphingomonas sp. SYK6], encoded by ligZ (O82834); cofactors: Fe2+
3. OH-DDVA meta-cleavage product + H2O => H+ + 5-carboxyvanillate + 4-carboxy-2-hydroxypenta-2,4-dienoate
   enzyme: OH-DDVA meta-cleavage compound hydrolase [Sphingomonas sp. SYK6], encoded by ligY (Q9Z9I9)
4. 5-carboxyvanillate + H+ => vanillate + CO2 (EC 4.1.1.-)
   enzyme: 5-carboxyvanillate decarboxylase [Sphingomonas sp. SYK6], encoded by ligW2 (Q84IP8)
   enzyme: 5-carboxyvanillate decarboxylase [Sphingomonas sp. SYK6], encoded by ligW (Q8RJ47); inhibited by isophthalate, 4-hydroxyisophthalate

Genes (5): ligX, ligZ, ligY, ligW2, ligW

Pathway name: 5,5'-dehydrodivanillate degradation

Identifier: PWY-6340
Pathway class: Aromatic Compound Degradation
Expected taxonomic range: Bacteria
